Regulon: RegR regulon
Organism: Streptococcus pneumoniae TIGR4
Source: RegPrecise 3
Regulator type: Transcription factor
Regulation mode: repressor
Size: 15 genes in 3 operons
Method: comparative genomics reconstruction; positions are relative to the first gene's start codon
Biological process: Hyaluronate utilization
Effector: Hyaluronate oligosaccharide phosphate
Regulator family: LacI
Regulator locus tag: SP_0330
Regulog: RegR - Streptococcaceae

Regulated operons:
Operon kduD-kduI-kdgK-kdgA
  Sites: TAGGTTTACCGGTTTACTTT at -253 (score 5); TGACAAAACCGGTTTACTAG at -71 (score 5.6)
  kduD (SP_0320): 2-dehydro-3-deoxy-D-gluconate 5-dehydrogenase (EC 1.1.1.127)
  kduI (SP_0319): 5-keto-4-deoxyuronate isomerase (EC 5.3.1.17)
  kdgK (SP_0318): 2-dehydro-3-deoxygluconate kinase (EC 2.7.1.45)
  kdgA (SP_0317): 2-dehydro-3-deoxyphosphogluconate aldolase (EC 4.1.2.14)
Operon hylD-ugl-hylE-hylF-hylG-yajC-ohl-SP_0328-ohl-regR
  Sites: CTAGTAAACCGGTTTTGTCA at -219 (score 5.6); AAAGTAAACCGGTAAACCTA at -37 (score 5)
  hylD (SP_0321): PTS system, hyaluronate-oligosaccharide-specific IIA component (EC 2.7.1.69)
  ugl (SP_0322): Unsaturated glucuronyl hydrolase (EC 3.2.1.-)
  hylE (SP_0323): PTS system, hyaluronate-oligosaccharide-specific IIB component (EC 2.7.1.69)
  hylF (SP_0324): PTS system, hyaluronate-oligosaccharide-specific IIC component (EC 2.7.1.69)
  hylG (SP_0325): PTS system, hyaluronate-oligosaccharide-specific IID component (EC 2.7.1.69)
  yajC (SP_0326): Preprotein translocase subunit YajC (TC 3.A.5.1.1)
  ohl (SP_0327): Oligohyaluronate lyase (EC 4.2.2.-)
  SP_0328: IS1380-Spn1, transposase
  ohl (SP_0329): Oligohyaluronate lyase (EC 4.2.2.-)
  regR (SP_0330): Transcriptional regulator of hyaluronate and KDG utilization, LacI family
Operon hyl
  Site: TAATTAAACCGGTTTACTTA at -89 (score 6.2)
  hyl (SP_0314): Hyaluronate lyase precursor (EC 4.2.2.1)
